Organism: Onchocerca volvulus

Sub-pathway: pyruvate from D-glyceraldehyde 3-phosphate
Step 1 of 5: Glyceraldehyde-3-phosphate dehydrogenase, UniProt O01360, EC 1.2.1.12
  D-glyceraldehyde 3-phosphate + phosphate + NAD(+) = (2R)-3-phospho-glyceroyl phosphate + NADH + H(+) [RHEA:10300]
  Location: Cytoplasm
Step 3 of 5: 2,3-bisphosphoglycerate-independent phosphoglycerate mutase, gene ipgm-1, UniProt I6LDA6, EC 5.4.2.12
  (2R)-2-phosphoglycerate = (2R)-3-phosphoglycerate [RHEA:15901] PMID:17897734
  Cofactors: Mg(2+), Mn(2+)
  Regulation: Activity is not affected by 2,3-bisphosphoglycerate.
  Function: Catalyzes the interconversion of 2-phosphoglycerate and 3-phosphoglycerate.
  Evidence for the pathway: curator inference (PMID:17897734)

Pathway: glycolysis (carbohydrate degradation) in Onchocerca volvulus.
